Kinetic measurements of one enzymatic reaction
Escherichia coli: UDP-N-acetylmuramoyl-tripeptide---D-alanyl-D-alanine ligase (EC 6.3.2.10), murF (P11880). Source: Molecular basis for vancomycin resistance in Enterococcus faecium BM4147: biosynthesis of a depsipeptide peptidoglycan precursor by vancomycin resistance proteins VanH and VanA (PMID 1931965).
  forward direction; recombinant; pH 8.6, 37 °C; concentration(D-Alanyl-D-alanine) 5e-05 to 0.02 M, concentration(UDP-N-acetylmuramoyl-L-alanyl-D-gamma-glutamyl-meso-2,6-diaminopimelate) 2.5e-05 M, kcat/Km(D-Alanyl-D-alanine) 3.3e+05 M^-1 s^-1, kcat 18 s^-1, Km(D-Alanyl-D-alanine) 5.4e-05 M, concentration(ATP) 0.001 M
Mycobacterium tuberculosis: UDP-N-acetylmuramoyl-tripeptide---D-alanyl-D-alanine ligase (EC 6.3.2.10), murF (P9WJL1). Source: Development of a one-pot assay for screening and identification of Mur pathway inhibitors in Mycobacterium tuberculosis (PMID 27734910).
  forward direction; inhibited by Cycloserine; cofactor Mg2+
  forward direction; inhibited by 2-Chloro-5-(5-{[3-(4-nitrophenyl)-4-oxo-2-thioxo-1,3-thiazolidin-5-ylidene]methyl}-2-furyl)benzoic acid; cofactor Mg2+
  forward direction; inhibited by 2-Chloro-5-(5-{[3-(3-nitrophenyl)-4-oxo-2-thioxo-1,3-thiazolidin-5-ylidene]methyl}-2-furyl)benzoic acid; cofactor Mg2+

Reaction: ATP + D-Alanyl-D-alanine + UDP-N-acetylmuramoyl-L-alanyl-D-gamma-glutamyl-meso-2,6-diaminopimelate <-> ADP + Phosphate + UDP-N-acetylmuramoyl-L-alanyl-D-glutamyl-6-carboxy-L-lysyl-D-alanyl-D-alanine (SABIO-RK)